# AHI1
Organism: Homo sapiens

Complexes listed under this subunit:
- AHI1 x2 [PDB; PDB:4esr]
- AHI1-HAP1 complex: HAP1, AHI1 [CORUM; PMID 23532844]